# Trpm2 (transient receptor potential cation channel, subfamily M, member 2)

Organism: Mus musculus
Source: PhosphoSitePlus regulatory sites

Modified sites with a known effect (1):
- T738 phosphorylation: GGIQAFLtKVWWGQL | function: activity, induced | note: increases temperature threshold for activation | PMID 36042566

Protein type: Channel, calcium; EC 3.6.1.13; Hydrolase; Membrane protein, integral; Membrane protein, multi-pass; Transporter
UniProt: Q91YD4
